Organism: Homo sapiens

Regulation collected from pathway and interaction resources:
FOXP3 (Forkhead box protein P3) regulates transcription of [this gene product] [HTRIdb; PMID 20554955]

Intercellular roles and location: cell surface, plasma membrane, receptor, transmembrane, transporter

Target: SLC2A7
Identifier: Q6PXP3
Protein name: Solute carrier family 2, facilitated glucose transporter member 7